Text mining of the figure suggests these Homo sapiens genes: IFNG, CYLD, TRAF2, RAC1, CTSK, 100187907, BLNK, SYK, MITF, IRF9
Text mining of the figure suggests these Mus musculus genes: Ifng, tp, Cyld, Traf2, Rac1, Ctsk, Blnk, Syk, Mitf, Irf9

Caption: Osteoclast differentiation signaling pathway. The DEGs identified in patients with ankylosing spondylitis were significantly enriched in the osteoclast differentiation signaling pathway. Red rectangles represent downregulated DEGs. DEG, differentially expressed gene.
Paper: Screening for key genes and transcription factors in ankylosing spondylitis by RNA-Seq. Zhongyang Xu, et al. Exp Ther Med. 2018 Feb;15(2):1394-1402. PMC5774495, F4
Pathway figure: Osteoclast differentiation signaling pathway
